# MLLT11
Organism: Homo sapiens
Identifier: Q13015
Protein name: Protein AF1q

Regulation collected from pathway and interaction resources:
AR (Androgen receptor) regulates transcription of MLLT11 [HTRIdb; PMID 20610535]

Intercellular roles and location: intracellular